soybean saponin I biosynthesis

Organism: Arabidopsis thaliana
Source: AraCyc PMN 17

Reaction steps:
1. (3S)-2,3-epoxy-2,3-dihydrosqualene => β-amyrin (EC 5.4.99.39; RXN-7570)
   enzyme: beta-amyrin synthase, encoded by AT1G78955, AT1G78950, AT1G78480, AT3G29255, AT5G36150, AT1G66960
   enzyme: β-amyrin synthase, encoded by LUP1 (AT1G78970); evidence: PMID 10930257. Note: In Arabidopsis thaliana, the gene LUP1 was heterogously expressed in a Saccharomyces cerevisiae yeast mutant unable to cyclize oxidosqualene and therefore lacking background activity [PMID 9883589, 10930257]. This enzyme was shown to allow the formation of a variety of triterpene compounds including lupeol (39%), lupan-3β,20-diol (39%), β-amyrin (8%), germanicol (7%), taraxasterol (4%) and Ψ-taraxasterol (3%) [PMID 10930257].
   enzyme: lupeol synthase, encoded by AT1G78500; evidence: PMID 17263431, 11247608
   enzyme: β-amyrin synthase, encoded by LUP2 (AT1G78960); evidence: PMID 11247608, 9883589. Note: The cDNA encoding the protein (AtLUP2) that catalyzes the formation of pentacyclic triterpenoids such as α- and β-amyrin and lupeol has been isolated from Arabidopsis thaliana. The protein was recombinant expressed in yeast and its molecular function classified as a β-amyrin synthase. The recombinant protein formed 85% α- and β-amyrin with β-amyrin being the predominant product and 15% lupeol [PMID 11247608]. It has been concluded that AtLUP2 is more involved in the formation of β-amyrin than in other triterpenoids such as lupeol which biosynthesis (lupeol biosynthesis) is catalyzed by AtLUP1 [PMID 9883589].
2. β-amyrin + a reduced [NADPH-hemoprotein reductase] + dioxygen => 24-hydroxy-β-amyrin + an oxidized [NADPH-hemoprotein reductase] + H2O (EC 1.14.14.134; RXN-8082)
   enzyme: beta-amyrin 24-hydroxylase, encoded by AT5G06905
3. 24-hydroxy-β-amyrin + a reduced [NADPH-hemoprotein reductase] + dioxygen => soyasapogenol B + an oxidized [NADPH-hemoprotein reductase] + H2O (EC 1.14.14; RXN-8085)
   enzyme: enzyme, encoded by AT3G14680, AT3G14630, AT3G14610
4. β-amyrin + a reduced [NADPH-hemoprotein reductase] + dioxygen => sophoradiol + an oxidized [NADPH-hemoprotein reductase] + H2O (EC 1.14.14; RXN-8083)
   no enzyme is linked to this step in the database
   follows step 1
5. sophoradiol + a reduced [NADPH-hemoprotein reductase] + dioxygen => soyasapogenol B + an oxidized [NADPH-hemoprotein reductase] + H2O (EC 1.14.14.134; RXN-8084)
   enzyme: beta-amyrin 24-hydroxylase, encoded by AT5G06905
6. UDP-α-D-glucuronate + soyasapogenol B => H+ + UDP + soyasapogenol B-3-O-β-glucuronide (EC 2.4.1.262; RXN-8086)
   no enzyme is linked to this step in the database
   follows step 3
7. UDP-α-D-galactose + soyasapogenol B-3-O-β-glucuronide => H+ + UDP + soyasaponin III (EC 2.4.1.272; RXN-12319)
   no enzyme is linked to this step in the database
8. UDP-β-L-rhamnose + soyasaponin III => H+ + UDP + soyasaponin I (EC 2.4.1.273; RXN-12320)
   enzyme: soyasaponin III rhamnosyltransferase, encoded by AT2G22590, AT5G65550

Genes (16): CAMS1, LUP1, AT1G78500, BAS, AT1G78480, LUP2, AT3G29255, PEN3, LUP5, CYP712A2, CYP72A14, CYP72A9, CYP72A7, AT2G22590, AT5G65550, AT5G49690

Identifier: PWY-5203
Pathway class: Triterpenoid Biosynthesis
Linked pathways: (3S)-2,3-epoxy-2,3-dihydrosqualene -> α-amyrin biosynthesis -> lupeol biosynthesis -> epoxysqualene biosynthesis
References: PMID 12188349, 12644640, 11830145, 10540988, 15134504, 11344312, 12365835, 11510484, 9746369, 12721381, 12492844, 14751299, 16478469, 22039103, 20350545

Summary:
Supporting evidence for this pathway in Arabidopsis thaliana col: Enzyme(s) that catalyzes one or more of the key reactions in this pathway were predicted in Arabidopsis thaliana col. Summary from MetaCyc: General Background Saponins are glycosides of triterpenoid (this pathway) or steroidal aglycones (see phytosterol biosynthesis (plants)) with a varying number of sugar side chains. Saponins are especially enriched in plant epidermal cells forming a protective surfactant that forms a soapy froth when mixed with water [PMID 12188349]. Found among a wide variety of plants legumes constitute a major source of saponins [PMID 12644640]. The saponins isolated from soybean and other legumes, also referred to as soyasaponins, are derived from triterpenoid aglycones such as soyasapogenol A, B, E, medicagenic acid, hederagenin and bayogenin which have been identified through metabolic profiling [PMID 11830145]. Saponins possess a number of biological activities that have been intensively investigated over the last few decades. Extracts of plants rich on saponins have been demonstrated to have allelopathic, antiflammatory, hemolytic, cholesterol lowering [PMID 10540988] and anticancer properties [PMID 15134504] but are also known to reduce the digestibility in ruminants [PMID 8726748, 10552705] and to be generally toxic to cold blooded animals and insects. The diversity in conjugation of saponins increases the biological activity of those compounds compared to their aglycone (sapogenin) complements [PMID 11344312]. In addition, saponin has been successfully tested as a cleaning agent for remediation of heavy metal contaminated soils [PMID 12365835]. However, the physiological significance of saponins in plants remains poorly understood and requires further research. About This Pathway The first committed step in the biosynthesis of triterpenoid saponins is the cyclization of 2,3-oxidosqualene, a common intermediate in the biosynthesis of terpenoids that marks both a branching point for phytosterols and triterpenoid biosyntheses [PMID 11510484] and primary (sterols) and secondary (triterpenoids) metabolism [PMID 9746369]. The reaction is carried out by a specific oxidosqualene cyclase (OSC), i.e. β-amyrin synthase (bAS) that catalyzes the formation of β-amyrin and is inducible upon treatment with methyljasmonate [PMID 12721381]. β-amyrin is the central compound that represents another branch point in the saponin biosynthesis and can be converted into at least five different triterpenoid aglycones in legumes [PMID 12492844].The cyclization of 2,3-oxidosqualene can generate more than 80 different skeleton types leading to tetra- and pentacyclic compounds via multiple (8-10) asymmetric centres in one single enzymatic step [PMID 14751299]. That clearly indicates the high stereospecificity of the enzyme involved in a series of intermediate reactions which mechanism has been thoroughly investigated [PMID 9746369]. The further decoration of β-amyrin towards the synthesis of soyasaponins involves hydroxylation and glycosylation reactions. In analogy to a series of similar oxidative reactions involved in the biosynthesis of brassinosteroids (brassinolide biosynthesis I, brassinolide biosynthesis II) the involvement of cytochrome P450 dependent monooxygenases have been expected for the formation of soysaponin [PMID 12644640] [PMID 14751299]. The characterization of a 24-hydroxylase being able to hydroxylate both β-amyrin to form olean-12-ene-3beta,24-diol and sophoradiol to generate soyasapogenol B has been reported [PMID 16478469]. The next activity, which forms soyasapogenol, is also carried out by a cytochrome P450 [PMID 22039103]. The remaining reaction of the pathway concerns the attachment of glycosidic residues to the sapogenin, leading to the formation of a saponin. The first step is the attachemnt of β-glucuronate, resulting in soyasapogenol B-3-O-β-glucuronide, which is catalyzed by soyasapogenol glucuronosyltransferase (UGASGT). This is followed by attachment of β-galactose and L-rhamnose, forming soyasaponin I [PMID 20350545].
